# MalR2 regulon

Organism: Geobacillus kaustophilus HTA426
Source: RegPrecise 3
Regulator type: Transcription factor
Regulation mode: repressor
Size: 7 genes in 3 operons
Method: comparative genomics reconstruction; positions are relative to the first gene's start codon

Regulated operons:
- amyA. Sites: TAAGGGAAACGATTGCATAA at -286 (score 5); TGATGAAATCGTTTGCATCA at -76 (score 5.6); TTGTGCAAACGATTGCACAA at -50 (score 6.5). Genes: amyA (GK3180): Maltodextrin glucosidase (EC 3.2.1.20).
- malE-malF-malG-nplT2-malR2. Sites: TGGTGCAATCGTTTTCATAG at -101 (score 5.3); TTGCGCAAACGTTTTCCTTA at -64 (score 6). Genes: malE (GK0704): Maltose/maltodextrin ABC transporter, substrate-binding protein; malF (GK0705): Maltose/maltodextrin ABC transporter, permease protein 1; malG (GK0706): Maltose/maltodextrin ABC transporter, permease protein 2; nplT2 (GK0707): Neopullulanase (EC 3.2.1.135); malR2 (GK0708): Maltose utilization transcriptional regulator MalR2, LacI family.
- nplT. Sites: TAAGGAAAACGTTTGCGCAA at -201 (score 5.5); CTATGAAAACGATTGCACCA at -164 (score 5.8). Genes: nplT (GK0703): Neopullulanase (EC 3.2.1.135).

Biological process: Maltose utilization; Maltodextrin utilization
Effector: Maltose
Regulator family: LacI
Regulator locus tag: GK0708
Regulog: MalR2 - Bacillales
